Subunit: ATF2
Organism: Homo sapiens

Complexes listed under this subunit:
1. ATF2, ATF6B [KEGG-MEDICUS]
2. CREB3, ATF2 [KEGG-MEDICUS]
3. ATF2, CREB5 [KEGG-MEDICUS]
4. ATF2, CREB1 [KEGG-MEDICUS]
5. ATF2, MAPK10 [PDB; PDB:4h36]
6. ATF2, CREB3L3 [KEGG-MEDICUS]
7. ATF2, CREB3L1 [KEGG-MEDICUS]
8. ATF2, CREB3L4 [KEGG-MEDICUS]
9. ATF2, CREB3L2 [KEGG-MEDICUS]
10. ATF2 x2, MAPK8 x2 [PDB; PDB:6zr5]
11. bZIP transcription factor complex, ATF2-BATF: ATF2, BATF [ComplexPortal; PMID 14755292, 23661758, 28186491, 31799611]
12. bZIP transcription factor complex, ATF2-FOSL1: ATF2, FOSL1 [ComplexPortal; PMID 14755292, 23661758, 28186491, 31799611]
13. bZIP transcription factor complex, ATF2-ATF7: ATF2, ATF7 [ComplexPortal; PMID 20102225, 23661758, 14755292, 28186491, 31799611]
14. bZIP transcription factor complex, ATF2-JUNB: ATF2, JUNB [ComplexPortal; PMID 20102225, 23661758, 14755292, 28186491, 31799611]
15. bZIP transcription factor complex, ATF2-JUND: ATF2, JUND [ComplexPortal; PMID 20102225, 23661758, 14755292, 28186491, 31799611]
16. bZIP transcription factor complex, ATF2-ATF3: ATF2, ATF3 [ComplexPortal; PMID 20102225, 23661758, 14755292, 28186491, 31799611]
17. bZIP transcription factor complex, ATF2-JDP2: ATF2, JDP2 [ComplexPortal; PMID 23661758, 11231009, 14755292, 28186491, 31799611]
18. bZIP transcription factor complex, ATF2-ATF2: ATF2 x2 [ComplexPortal, KEGG-MEDICUS; PMID 14755292, 23661758, 28186491, 31799611]
19. bZIP transcription factor complex, ATF2-BACH1: BACH1, ATF2 [ComplexPortal; PMID 20102225, 23661758, 14755292, 28186491, 31799611]
20. bZIP transcription factor complex, ATF2-DDIT3: ATF2, DDIT3 [ComplexPortal; PMID 20102225, 23661758, 14755292, 28186491, 31799611]
21. bZIP transcription factor complex, ATF2-FOSL2: ATF2, FOSL2 [ComplexPortal; PMID 20102225, 23661758, 14755292, 28186491, 31799611]
22. bZIP transcription factor complex, ATF2-BATF3: ATF2, BATF3 [ComplexPortal; PMID 20102225, 23661758, 14755292, 28186491, 31799611]
23. bZIP transcription factor complex, ATF2-ATF4: ATF2, ATF4 [ComplexPortal, KEGG-MEDICUS; PMID 14755292, 23661758, 28186491, 31799611]